MNXR183116: reaction in the MetaNetX namespace

Reaction: D-fructose = (Fru)1(*)2 + H2O
Not balanced or not checked.
Compounds:
- D-fructose (MNXM1363862; chebi:37721), C6H12O6, charge 0, SMILES OC[C@H]1OC(O)(CO)[C@@H](O)[C@@H]1O
- (Fru)1(*)2 (MNXM173984; seedM:cpd21664)
- H2O (WATER; mnx:WATER), H2O, charge 0, SMILES [H]O[H]

The same reaction in each source database:
- ModelSEED rxn39652: H2O + (Fru)1(*)2 = D-Fructose
